Curated chemical-gene interactions, Comparative Toxicogenomics Database
Organism: Mus musculus

The compound results in decreased activity of protein:
- Nfatc1 (PMID 12203019)

Interactions in context:
- Allopurinol inhibits the reaction [[Oxonic Acid analog co-treated with the compound] results in decreased expression of ABCG2 mRNA] (PMID 34687833)
- Allopurinol inhibits the reaction [[Oxonic Acid analog co-treated with the compound] results in decreased expression of ABCG2 protein] (PMID 34687833)
- [Oxonic Acid analog co-treated with the compound] results in decreased expression of ABCG2 mRNA (PMID 34687833)
- [Oxonic Acid analog co-treated with the compound] results in decreased expression of ABCG2 protein (PMID 34687833)
- Polysaccharides inhibits the reaction [[Oxonic Acid analog co-treated with the compound] results in decreased expression of ABCG2 mRNA] (PMID 34687833)
- Polysaccharides inhibits the reaction [[Oxonic Acid analog co-treated with the compound] results in decreased expression of ABCG2 protein] (PMID 34687833)
- [the compound co-treated with potassium oxonate] results in increased expression of ACTA2 mRNA (PMID 39222901)
- [the compound co-treated with potassium oxonate] results in increased expression of ACTA2 protein (PMID 39222901)
- salinomycin inhibits the reaction [[the compound co-treated with potassium oxonate] results in increased expression of ACTA2 mRNA] (PMID 39222901)
- salinomycin inhibits the reaction [[the compound co-treated with potassium oxonate] results in increased expression of ACTA2 protein] (PMID 39222901)
- Allopurinol inhibits the reaction [[the compound co-treated with potassium oxonate] results in increased expression of FN1 mRNA] (PMID 39222901)
- [the compound co-treated with potassium oxonate] results in increased expression of FN1 mRNA (PMID 39222901)
- salinomycin inhibits the reaction [[the compound co-treated with potassium oxonate] results in increased expression of FN1 mRNA] (PMID 39222901)
- [the compound co-treated with potassium oxonate] results in increased expression of HAVCR1 mRNA (PMID 39222901)
- salinomycin inhibits the reaction [[the compound co-treated with potassium oxonate] results in increased expression of HAVCR1 mRNA] (PMID 39222901)
- [the compound co-treated with potassium oxonate] results in decreased expression of HMOX1 protein (PMID 39222901)
- salinomycin inhibits the reaction [[the compound co-treated with potassium oxonate] results in decreased expression of HMOX1 protein] (PMID 39222901)
- [the compound co-treated with potassium oxonate] inhibits the reaction [1-Naphthylisothiocyanate results in increased expression of IL1B mRNA] (PMID 33749747)
- [the compound co-treated with potassium oxonate] results in increased expression of IL1B mRNA (PMID 39222901)
- [the compound co-treated with potassium oxonate] results in increased expression of IL1B protein (PMID 39222901)
- salinomycin inhibits the reaction [[the compound co-treated with potassium oxonate] results in increased expression of IL1B mRNA] (PMID 39222901)
- salinomycin inhibits the reaction [[the compound co-treated with potassium oxonate] results in increased expression of IL1B protein] (PMID 39222901)
- [the compound co-treated with potassium oxonate] inhibits the reaction [1-Naphthylisothiocyanate results in increased expression of IL6 mRNA] (PMID 33749747)
- [the compound co-treated with potassium oxonate] results in increased expression of IL6 mRNA (PMID 39222901)
- salinomycin inhibits the reaction [[the compound co-treated with potassium oxonate] results in increased expression of IL6 mRNA] (PMID 39222901)
- [the compound co-treated with potassium oxonate] results in increased expression of KEAP1 mRNA (PMID 39222901)
- salinomycin inhibits the reaction [[the compound co-treated with potassium oxonate] results in increased expression of KEAP1 mRNA] (PMID 39222901)
- [the compound co-treated with potassium oxonate] results in decreased expression of KL mRNA (PMID 39222901)
- salinomycin inhibits the reaction [[the compound co-treated with potassium oxonate] results in decreased expression of KL mRNA] (PMID 39222901)
- [the compound co-treated with potassium oxonate] results in increased expression of LCN2 mRNA (PMID 39222901)
- salinomycin inhibits the reaction [[the compound co-treated with potassium oxonate] results in increased expression of LCN2 mRNA] (PMID 39222901)
- [the compound co-treated with potassium oxonate] results in decreased expression of NFE2L2 mRNA (PMID 39222901)
- [the compound co-treated with potassium oxonate] results in decreased expression of NFE2L2 protein (PMID 39222901)
- [the compound co-treated with potassium oxonate] results in decreased phosphorylation of NFE2L2 protein (PMID 39222901)
- salinomycin inhibits the reaction [[the compound co-treated with potassium oxonate] results in decreased expression of NFE2L2 mRNA] (PMID 39222901)
- salinomycin inhibits the reaction [[the compound co-treated with potassium oxonate] results in decreased expression of NFE2L2 protein] (PMID 39222901)
- salinomycin inhibits the reaction [[the compound co-treated with potassium oxonate] results in decreased phosphorylation of NFE2L2 protein] (PMID 39222901)
- Allopurinol promotes the reaction [[the compound co-treated with potassium oxonate] results in increased expression of NLRP3 protein] (PMID 39222901)
- [the compound co-treated with potassium oxonate] results in increased expression of NLRP3 protein (PMID 39222901)
- salinomycin inhibits the reaction [[the compound co-treated with potassium oxonate] results in increased expression of NLRP3 protein] (PMID 39222901)
- [the compound co-treated with potassium oxonate] inhibits the reaction [1-Naphthylisothiocyanate results in increased expression of NOS2 mRNA] (PMID 33749747)
- [the compound co-treated with potassium oxonate] results in decreased expression of NQO1 protein (PMID 39222901)
- salinomycin inhibits the reaction [[the compound co-treated with potassium oxonate] results in decreased expression of NQO1 protein] (PMID 39222901)
- [the compound co-treated with potassium oxonate] inhibits the reaction [1-Naphthylisothiocyanate results in increased phosphorylation of RELA protein] (PMID 33749747)
- [the compound co-treated with potassium oxonate] results in increased phosphorylation of RELA protein (PMID 39222901)
- salinomycin inhibits the reaction [[the compound co-treated with potassium oxonate] results in increased phosphorylation of RELA protein] (PMID 39222901)
- Allopurinol inhibits the reaction [[Oxonic Acid analog co-treated with the compound] results in decreased expression of SLC17A1 mRNA] (PMID 34687833)
- Allopurinol inhibits the reaction [[Oxonic Acid analog co-treated with the compound] results in decreased expression of SLC17A1 protein] (PMID 34687833)
- [Oxonic Acid analog co-treated with the compound] results in decreased expression of SLC17A1 mRNA (PMID 34687833)
- [Oxonic Acid analog co-treated with the compound] results in decreased expression of SLC17A1 protein (PMID 34687833)
- Polysaccharides inhibits the reaction [[Oxonic Acid analog co-treated with the compound] results in decreased expression of SLC17A1 protein] (PMID 34687833)
- Allopurinol inhibits the reaction [[Oxonic Acid analog co-treated with the compound] results in increased expression of SLC22A12 mRNA] (PMID 34687833)
- Allopurinol inhibits the reaction [[Oxonic Acid analog co-treated with the compound] results in increased expression of SLC22A12 protein] (PMID 34687833)
- Allopurinol promotes the reaction [[the compound co-treated with potassium oxonate] results in increased expression of SLC22A12 protein] (PMID 39222901)
- [the compound co-treated with potassium oxonate] results in increased expression of SLC22A12 protein (PMID 39222901)
- [Oxonic Acid analog co-treated with the compound] results in increased expression of SLC22A12 mRNA (PMID 34687833)
- [Oxonic Acid analog co-treated with the compound] results in increased expression of SLC22A12 protein (PMID 34687833)
- Polysaccharides inhibits the reaction [[Oxonic Acid analog co-treated with the compound] results in increased expression of SLC22A12 mRNA] (PMID 34687833)
- Polysaccharides inhibits the reaction [[Oxonic Acid analog co-treated with the compound] results in increased expression of SLC22A12 protein] (PMID 34687833)
- salinomycin inhibits the reaction [[the compound co-treated with potassium oxonate] results in increased expression of SLC22A12 protein] (PMID 39222901)
- Allopurinol inhibits the reaction [[Oxonic Acid analog co-treated with the compound] results in decreased expression of SLC22A6 mRNA] (PMID 34687833)
- Allopurinol inhibits the reaction [[Oxonic Acid analog co-treated with the compound] results in decreased expression of SLC22A6 protein] (PMID 34687833)
- [Oxonic Acid analog co-treated with the compound] results in decreased expression of SLC22A6 mRNA (PMID 34687833)
- [Oxonic Acid analog co-treated with the compound] results in decreased expression of SLC22A6 protein (PMID 34687833)
- Polysaccharides inhibits the reaction [[Oxonic Acid analog co-treated with the compound] results in decreased expression of SLC22A6 mRNA] (PMID 34687833)
- Polysaccharides inhibits the reaction [[Oxonic Acid analog co-treated with the compound] results in decreased expression of SLC22A6 protein] (PMID 34687833)
- [the compound co-treated with potassium oxonate] results in increased expression of SLC2A9 protein (PMID 39222901)
- [the compound co-treated with potassium oxonate] results in increased expression of TGFB1 mRNA (PMID 39222901)
- salinomycin inhibits the reaction [[the compound co-treated with potassium oxonate] results in increased expression of TGFB1 mRNA] (PMID 39222901)
- [the compound co-treated with potassium oxonate] inhibits the reaction [1-Naphthylisothiocyanate results in increased expression of TNF mRNA] (PMID 33749747)
- [the compound co-treated with potassium oxonate] results in increased expression of TNF mRNA (PMID 39222901)
- [the compound co-treated with potassium oxonate] results in increased expression of TNF protein (PMID 39222901)
- salinomycin inhibits the reaction [[the compound co-treated with potassium oxonate] results in increased expression of TNF mRNA] (PMID 39222901)
- salinomycin inhibits the reaction [[the compound co-treated with potassium oxonate] results in increased expression of TNF protein] (PMID 39222901)
- Allopurinol inhibits the reaction [[Oxonic Acid analog co-treated with the compound] results in increased activity of XDH protein] (PMID 34687833)
- [Oxonic Acid analog co-treated with the compound] results in increased activity of XDH protein (PMID 34687833)
- Polysaccharides inhibits the reaction [[Oxonic Acid analog co-treated with the compound] results in increased activity of XDH protein] (PMID 34687833)

Effects on cell and tissue processes:
- Allopurinol promotes the reaction [[the compound co-treated with potassium oxonate] results in increased collagen fibril organization], in Kidney (PMID 39222901)
- [the compound co-treated with potassium oxonate] results in increased collagen fibril organization, in Kidney (PMID 39222901)
- salinomycin inhibits the reaction [[the compound co-treated with potassium oxonate] results in increased collagen fibril organization], in Kidney (PMID 39222901)
- [the compound co-treated with potassium oxonate] affects creatinine metabolic process, in Serum (PMID 39222901)
- [[the compound co-treated with potassium oxonate] affects creatinine metabolic process] which results in increased abundance of Creatinine, in Serum (PMID 39222901)
- salinomycin inhibits the reaction [[[the compound co-treated with potassium oxonate] affects creatinine metabolic process] which results in increased abundance of Creatinine], in Serum (PMID 39222901)
- [the compound co-treated with potassium oxonate] affects glutathione metabolic process, in Serum (PMID 39222901)
- [the compound co-treated with potassium oxonate] affects glutathione metabolic process, in Kidney (PMID 39222901)
- [[the compound co-treated with potassium oxonate] affects glutathione metabolic process] which results in decreased abundance of Glutathione, in Serum (PMID 39222901)
- [[the compound co-treated with potassium oxonate] affects glutathione metabolic process] which results in decreased abundance of Glutathione, in Kidney (PMID 39222901)
- salinomycin inhibits the reaction [[[the compound co-treated with potassium oxonate] affects glutathione metabolic process] which results in decreased abundance of Glutathione], in Serum (PMID 39222901)
- salinomycin inhibits the reaction [[[the compound co-treated with potassium oxonate] affects glutathione metabolic process] which results in decreased abundance of Glutathione], in Kidney (PMID 39222901)
- [decabromodiphenyl ethane affects hypoxanthine metabolic process] which results in decreased abundance of the compound, in Liver (PMID 35817173)
- [lipopolysaccharide, Escherichia coli O111 B4 affects hypoxanthine metabolic process] which results in decreased abundance of the compound, in Colon (PMID 38729284)
- Allopurinol inhibits the reaction [[Oxonic Acid analog co-treated with the compound] results in increased leukocyte migration involved in inflammatory response], in Kidney (PMID 34687833)
- [Oxonic Acid analog co-treated with the compound] results in increased leukocyte migration involved in inflammatory response, in Kidney (PMID 34687833)
- Polysaccharides inhibits the reaction [[Oxonic Acid analog co-treated with the compound] results in increased leukocyte migration involved in inflammatory response], in Kidney (PMID 34687833)
- [the compound co-treated with potassium oxonate] results in increased lipid oxidation, in Serum (PMID 39222901)
- [the compound co-treated with potassium oxonate] results in increased lipid oxidation, in Kidney (PMID 39222901)
- [[the compound co-treated with potassium oxonate] results in increased lipid oxidation] which results in increased abundance of Malondialdehyde, in Serum (PMID 39222901)
- [[the compound co-treated with potassium oxonate] results in increased lipid oxidation] which results in increased abundance of Malondialdehyde, in Kidney (PMID 39222901)
- salinomycin inhibits the reaction [[[the compound co-treated with potassium oxonate] results in increased lipid oxidation] which results in increased abundance of Malondialdehyde], in Serum (PMID 39222901)
- salinomycin inhibits the reaction [[[the compound co-treated with potassium oxonate] results in increased lipid oxidation] which results in increased abundance of Malondialdehyde], in Kidney (PMID 39222901)
- 5,7-dimethoxycoumarin inhibits the reaction [[Vincristine affects regulation of neurotransmitter secretion] which affects the abundance of the compound], in Frontal Lobe (PMID 37920212)
- [Vincristine affects regulation of neurotransmitter secretion] which affects the abundance of the compound, in Frontal Lobe (PMID 37920212)
- salinomycin promotes the reaction [[[[the compound co-treated with potassium oxonate] affects urate metabolic process] which results in increased abundance of Uric Acid] which results in increased renal urate salt excretion], in Urine (PMID 39222901)
- [diosbulbin B results in increased response to chemical] which results in decreased abundance of the compound, in Liver (PMID 32148032)
- [the compound co-treated with potassium oxonate] results in increased short-chain fatty acid metabolic process, in Feces (PMID 39222901)
- [[the compound co-treated with potassium oxonate] results in increased short-chain fatty acid metabolic process] which results in decreased abundance of Acetic Acid, in Feces (PMID 39222901)
- [[the compound co-treated with potassium oxonate] results in increased short-chain fatty acid metabolic process] which results in decreased abundance of Butyric Acid, in Feces (PMID 39222901)
- [[the compound co-treated with potassium oxonate] results in increased short-chain fatty acid metabolic process] which results in decreased abundance of isobutyric acid, in Feces (PMID 39222901)
- [[the compound co-treated with potassium oxonate] results in increased short-chain fatty acid metabolic process] which results in decreased abundance of isovaleric acid, in Feces (PMID 39222901)
- [[the compound co-treated with potassium oxonate] results in increased short-chain fatty acid metabolic process] which results in decreased abundance of n-pentanoic acid, in Feces (PMID 39222901)
- [[the compound co-treated with potassium oxonate] results in increased short-chain fatty acid metabolic process] which results in decreased abundance of propionic acid, in Feces (PMID 39222901)
- salinomycin inhibits the reaction [[[the compound co-treated with potassium oxonate] results in increased short-chain fatty acid metabolic process] which results in decreased abundance of Acetic Acid], in Feces (PMID 39222901)
- salinomycin inhibits the reaction [[[the compound co-treated with potassium oxonate] results in increased short-chain fatty acid metabolic process] which results in decreased abundance of Butyric Acid], in Feces (PMID 39222901)
- salinomycin inhibits the reaction [[[the compound co-treated with potassium oxonate] results in increased short-chain fatty acid metabolic process] which results in decreased abundance of isobutyric acid], in Feces (PMID 39222901)
- salinomycin inhibits the reaction [[[the compound co-treated with potassium oxonate] results in increased short-chain fatty acid metabolic process] which results in decreased abundance of isovaleric acid], in Feces (PMID 39222901)
- salinomycin inhibits the reaction [[[the compound co-treated with potassium oxonate] results in increased short-chain fatty acid metabolic process] which results in decreased abundance of n-pentanoic acid], in Feces (PMID 39222901)
- salinomycin inhibits the reaction [[[the compound co-treated with potassium oxonate] results in increased short-chain fatty acid metabolic process] which results in decreased abundance of propionic acid], in Feces (PMID 39222901)
- [the compound co-treated with potassium oxonate] results in increased urate biosynthetic process, in Serum (PMID 33749747)
- Allopurinol inhibits the reaction [[[the compound co-treated with potassium oxonate] affects urate metabolic process] which results in increased abundance of Uric Acid], in Urine (PMID 39222901)
- Allopurinol inhibits the reaction [[[the compound co-treated with potassium oxonate] affects urate metabolic process] which results in increased abundance of Uric Acid], in Serum (PMID 39222901)
- Allopurinol inhibits the reaction [[[Oxonic Acid analog co-treated with the compound] affects urate metabolic process] which results in increased abundance of Uric Acid], in Serum (PMID 34687833)
- [the compound co-treated with potassium oxonate] affects urate metabolic process, in Urine (PMID 39222901)
- [the compound co-treated with potassium oxonate] affects urate metabolic process, in Serum (PMID 39222901)
- [[the compound co-treated with potassium oxonate] affects urate metabolic process] which results in increased abundance of Uric Acid, in Urine (PMID 39222901)
- [[the compound co-treated with potassium oxonate] affects urate metabolic process] which results in increased abundance of Uric Acid, in Serum (PMID 39222901)
- [Oxonic Acid analog co-treated with the compound] affects urate metabolic process, in Serum (PMID 34687833)
- [[Oxonic Acid analog co-treated with the compound] affects urate metabolic process] which results in increased abundance of Uric Acid, in Serum (PMID 34687833)
- Polysaccharides inhibits the reaction [[[Oxonic Acid analog co-treated with the compound] affects urate metabolic process] which results in increased abundance of Uric Acid], in Serum (PMID 34687833)
- salinomycin inhibits the reaction [[[the compound co-treated with potassium oxonate] affects urate metabolic process] which results in increased abundance of Uric Acid], in Serum (PMID 39222901)
- salinomycin promotes the reaction [[[the compound co-treated with potassium oxonate] affects urate metabolic process] which results in increased abundance of Uric Acid], in Urine (PMID 39222901)
- Allopurinol inhibits the reaction [[the compound co-treated with potassium oxonate] results in increased xanthine dehydrogenase activity], in Urine (PMID 39222901)
- [the compound co-treated with potassium oxonate] results in increased xanthine dehydrogenase activity, in Urine (PMID 39222901)
- salinomycin inhibits the reaction [[the compound co-treated with potassium oxonate] results in increased xanthine dehydrogenase activity], in Urine (PMID 39222901)

Compound: Hypoxanthine (MeSH D019271)
